Map3k2: innate immunity interactions
Curated in InnateDB. Organism: Mus musculus.

- Complex of 4 interactors (physical association). coimmunoprecipitation, fibroblast, embryonic fibroblast cell line, PMID 14636585
- MAP2K5 interacts with Map3k2 (physical association). anti tag coimmunoprecipitation, epithelial cell, embryonic kidney cell line, PMID 19903815
- Map3k2 interacts with Map2k5 (physical association). pull down, epithelial cell, embryonic kidney cell line, PMID 19903815
- Map3k2 interacts with Ppp2ca (physical association). pull down, fibroblast, embryonic fibroblast cell line, PMID 17163575
- Map3k2 interacts with Sqstm1 (physical association). surface plasmon resonance, PMID 19903815
- Map3k2 physically interacts with Chuk (physical interaction). coimmunoprecipitation, fibroblast, embryonic fibroblast cell line, PMID 14636585